00564 - Glycerophospholipid metabolism in Parageobacillus thermoglucosidasius
Subsystem of Parageobacillus thermoglucosidasius NCIMB 11955 genome-scale model (BioModels BIOMD0000001084), a genome-scale metabolic model of Parageobacillus thermoglucosidasius. It holds 13 reactions and 12 genes.

1. sn-Glycerol-3-phosphate:NAD+ 2-oxidoreductase, EC 1.1.1.8, 1.1.1.94
   NAD+ + sn-Glycerol → NADH + Glyceronephosphate  (cytosol)
   Genes: RTMO01003
   Rhea 11092; KEGG R00842; MetaNetX MNXR99876

2. sn-Glycerol-3-phosphate:NADP+ 2-oxidoreductase, EC 1.1.1.94
   NADP+ + sn-Glycerol → NADPH + Glyceronephosphate  (cytosol)
   Genes: RTMO01003
   Rhea 11096; KEGG R00844; MetaNetX MNXR99877

3. sn-Glycerol-3-phosphate:(acceptor) 2-oxidoreductase, EC 1.1.5.3
   Menaquinone + H+ + sn-Glycerol → Menaquinol + Glyceronephosphate  (cytosol)
   Genes: RTMO02512
   Rhea 31283; KEGG R00848; MetaNetX MNXR99875

4. CTP:sn-glycerol-3-phosphate cytidylyltransferase, EC 2.7.7.39
   CTP + H+ + sn-Glycerol ⇌ Pyrophosphate + CDP-glycerol  (cytosol)
   Genes: RTMO05124
   Rhea 13361; KEGG R00856; MetaNetX MNXR99872

5. sn-glycerol 3-phosphate:ubiquinone oxidoreductase, EC 1.1.5.3
   Menaquinone + H+ + sn-Glycerol → Menaquinol + Glyceronephosphate  (cytosol)
   Genes: RTMO02512
   Rhea 28755; KEGG R08657; MetaNetX MNXR143653

6. acyl-CoA:sn-glycerol-3-phosphate 1-O-acyltransferase, EC 2.3.1.15
   sn-Glycerol + Generic Acyl-CoA ⇌ CoA + 1-Acyl-sn-glycerol 3-phosphate  (cytosol)
   Genes: RTMO05987
   KEGG R00851

7. acyl-CoA:1-acyl-sn-glycerol-3-phosphate 2-O-acyltransferase, EC 2.3.1.51
   1-Acyl-sn-glycerol 3-phosphate + Generic Acyl-CoA ⇌ CoA + Phosphatidate  (cytosol)
   Genes: RTMO05988
   KEGG R02241

8. CTP:phosphatidate cytidyltransferase, EC 2.7.7.41
   CTP + Phosphatidate ⇌ Pyrophosphate + H+ + CDP-1,2-diacylglycerol  (cytosol)
   Genes: RTMO05989
   KEGG R01799

9. CDP-diacylglycerol:L-serine 3-phosphatidyltransferase, EC 2.7.8.8
   L-Serine + H+ + CDP-1,2-diacylglycerol → Phosphatidylserine + CMP  (cytosol)
   Genes: RTMO05123 or RTMO04923
   Rhea 16913; KEGG R01800; MetaNetX MNXR107178

10. phosphatidylserine decarboxylase, EC 4.1.1.65
   Phosphatidylserine → CO2 + Phosphatidylethanolamine  (cytosol)
   Genes: RTMO06144
   KEGG R02055

11. glycerophosphate phosphatidyltransferase;, EC 2.7.8.5
   3 H+ + sn-Glycerol + CDP-1,2-diacylglycerol → CMP + Phosphatidylglycerophosphate  (cytosol)
   Genes: RTMO06143
   KEGG R01801

12. Phosphatidylglycerophosphate phosphohydrolase, EC 3.1.3.27
   Water + Phosphatidylglycerophosphate → 2 H+ + Orthophosphate + Phosphatidylglycerol  (cytosol)
   Genes: RTMO06142
   KEGG R02029

13. Cardiolipin synthase, EC 2.7.8.-
   2 Phosphatidylglycerol → Glycerol + Cardiolipin  (cytosol)
   Genes: RTMO06145
   KEGG R07390

Genes: RTMO01003, RTMO02512, RTMO05124, RTMO05123, RTMO04923, RTMO05987, RTMO05988, RTMO05989, RTMO06142, RTMO06143, RTMO06144, RTMO06145